Biomass and maintenance functions in Plasmodium falciparum 3D7
Subsystem of iAM_Pf480, a genome-scale metabolic model of Plasmodium falciparum 3D7. It holds 2 reactions and 1 gene.
The model file names no subsystems; reactions are grouped by the subsystem or pathway that their identifiers have in BiGG, VMH, KEGG or MetaCyc, so a group may be only a fragment of its pathway.

reaction | equation | compartment | EC | gene rule | PMID
NTP1: Nucleoside-triphosphatase (ATP) | ATP + H2O → ADP + H+ + Phosphate | cytosol | 3.6.1.5, 3.6.3.34, 3.6.3.20, 3.6.3.53, 3.6.3.8, 3.6.3.32, 3.6.4.12, 3.6.3.48, 3.6.3.40, 3.6.3.9, 3.6.3.23, 3.6.3.22, 3.6.3.54, 3.6.3.1, 3.6.1.8, 3.6.3.29, 3.6.3.17, 3.6.3.50, 3.6.3.39, 3.6.3.19, 3.6.3.4, 3.6.3.35, 3.6.3.16, 3.6.4.4, 3.6.3.37, 3.6.4.8, 3.6.3.31, 3.6.3.6, 3.6.4.5, 3.6.3.52, 3.6.3.2, 3.6.3.14, 3.6.3.51, 3.6.3.25, 3.6.3.38, 3.6.3.33, 3.6.3.43, 3.6.4.10, 3.6.4.13, 3.6.3.3, 3.6.3.10, 3.6.3.24, 3.6.3.44, 3.6.3.15, 3.6.3.5, 3.6.1.3, 3.6.1.15, 3.6.4.2, 3.6.4.3, 3.6.3.42, 3.6.3.11, 3.6.3.28, 3.6.3.30, 3.6.4.1, 3.6.4.11, 3.6.3.47, 3.6.4.6, 3.6.3.36, 3.6.3.21, 3.6.3.12, 3.6.3.18, 3.6.3.26, 3.6.3.27, 3.6.3.7, 3.6.4.9, 3.6.4.7, 3.6.3.46, 3.6.3.41, 3.6.3.49 | PNPase | -
BIOMASS__4: Biomass | 0.0001 Pentaglutamyl folate (THF) [cytosol] + 0.209 L-Alanine [cytosol] + 0.194 L-Arginine [cytosol] + 0.287 L-Asparagine [cytosol] + 0.217 L-Aspartate [cytosol] + 32.369 ATP [cytosol] + 0.01 Cardiolipin(plasmodium) [mitochondria] + 0.0001 CoA [cytosol] + 0.071 CTP [cytosol] + 0.073 L-Cysteine [cytosol] + 0.015 DATP [cytosol] + 0.011 DCTP [cytosol] + 0.011 DGTP [cytosol] + 0.015 DTTP [cytosol] + 0.0001 FAD [cytosol] + 0.0001 GDP-L-fucose [cytosol] + 0.0001 GDP-D-mannose [cytosol] + 0.13 L-Glutamine [cytosol] + 0.306 L-Glutamate [cytosol] + 0.262 Glycine [cytosol] + 0.0001 Reduced glutathione [cytosol] + 0.085 GTP [cytosol] + 32.369 H2O [cytosol] + 0.108 L-Histidine [cytosol] + 0.222 L-Isoleucine [cytosol] + 0.326 L-Leucine [cytosol] + 0.0001 Lipoate (protein bound) [mitochondria] + 0.358 L-Lysine [cytosol] + 0.133 Mannosyl,phosphoethanolaminyl,trimannosyl-glucosaminyl-acylphosphatidyl inositol(plasmodium,C18:0,C18:1,C16:0) [endoplasmic reticulum] + 0.08 L-Methionine [cytosol] + 0.0001 NAD+ [cytosol] + 0.0001 NADP+ [cytosol] + 0.000572 Phosphatidyl inositol(plasmodium,C16:0,C16:0) [cytosol] + 0.000572 Phosphatidyl inositol(plasmodium,C16:0,C18:0) [cytosol] + 0.000572 Phosphatidyl inositol(plasmodium,C16:0,C18:1) [cytosol] + 0.000772 Phosphatidyl inositol(plasmodium,C18:0,C18:0) [cytosol] + 0.000772 Phosphatidyl inositol(plasmodium,C18:0,C18:1) [cytosol] + 0.001741 Phosphatidyl inositol(plasmodium,C18:1,C18:1) [cytosol] + 0.010863 Phosphatidyl choline(plasmodium,C16:0,C16:0) [cytosol] + 0.010863 Phosphatidyl choline(plasmodium,C16:0,C18:0) [cytosol] + 0.010863 Phosphatidyl choline(plasmodium,C16:0,C18:1) [cytosol] + 0.010863 Phosphatidyl choline(plasmodium,C16:0,C18:2) [cytosol] + 0.010863 Phosphatidyl choline(plasmodium,C16:0,C20:4) [cytosol] + 0.017954 Phosphatidyl choline(plasmodium,C18:1,C18:1) [cytosol] + 0.017954 Phosphatidyl choline(plasmodium,C18:1,C18:2) [cytosol] + 0.015775 Phosphatidyl choline(plasmodium,C18:2,C18:2) [cytosol] + 0.006724 Phosphatidyl ethanolamine(plasmodium,C16:0,C16:0) [cytosol] + 0.006724 Phosphatidyl ethanolamine(plasmodium,C16:0,C18:1) [cytosol] + 0.006724 Phosphatidyl ethanolamine(plasmodium,C16:0,C18:2) [cytosol] + 0.007206 Phosphatidyl ethanolamine(plasmodium,C18:1,C18:1) [cytosol] + 0.007206 Phosphatidyl ethanolamine(plasmodium,C18:1,C18:2) [cytosol] + 0.008869 Phosphatidyl ethanolamine(plasmodium,C18:2,C18:2) [cytosol] + 0.006549 Phosphatidyl ethanolamine(plasmodium,C20:4,C20:4) [cytosol] + 0.169 L-Phenylalanine [cytosol] + 0.0001 Protoheme [cytosol] + 0.143 L-Proline [cytosol] + 0.001543 Phosphatidyl serine(plasmodium,C18:0,C18:1) [cytosol] + 0.001543 Phosphatidyl serine(plasmodium,C18:0,C20:4) [cytosol] + 0.001231 Phosphatidyl serine(plasmodium,C18:1,C18:1) [cytosol] + 0.001231 Phosphatidyl serine(plasmodium,C18:1,C20:4) [cytosol] + 0.001451 Phosphatidyl serine(plasmodium,C20:4,C20:4) [cytosol] + 0.044 Putrescine [cytosol] + 0.0001 Pyridoxal 5'-phosphate [cytosol] + 0.0001 Ubiquinol-8 [mitochondria] + 0.32 L-Serine [cytosol] + 0.00463 N-(hexadecanoyl)-sphing-4-enine-1-phosphocholine [golgi apparatus] + 0.0032 N-(octadecanoyl)-sphing-4-enine-1-phosphocholine [golgi apparatus] + 0.003171 N-(tetracosanoyl)-sphing-4-enine-1-phosphocholine [golgi apparatus] + 0.027 Spermidine [cytosol] + 4e-05 1-hexadecanoyl-2,3-dioctadecanoyl-sn-glycerol [cytosol] + 1.4e-05 1,2-dioctadecanoyl-3-(9Z-octadecenoyl)-sn-glycerol [cytosol] + 1.4e-05 Triacylglycerol(18:0/18:1(9Z)/16:0) or 1-palmitoyl-2-stearoyl-3-oleoyl-glycerol [cytosol] + 3.2e-05 1-(9Z-octadecenoyl)-2,3-di-(9Z,12Z-octadecadienoyl)-sn-glycerol [cytosol] + 0.0001 Thiamine diphosphate [cytosol] + 0.171 L-Threonine [cytosol] + 0.025 L-Tryptophan [cytosol] + 0.159 L-Tyrosine [cytosol] + 0.072 UTP [cytosol] + 0.208 L-Valine [cytosol] → 32.369 ADP [cytosol] + 32.369 H+ [cytosol] + 32.369 Phosphate [cytosol] | several | - | - | -